One subsystem of OptFlux repository model iMF721, a genome-scale metabolic model of an organism that the file does not name: 1 reaction and 2 genes.
The model file names no subsystems; reactions are grouped by the subsystem or pathway that their identifiers have in BiGG, VMH, KEGG or MetaCyc, so a group may be only a fragment of its pathway.

1. GGTT, EC 2.5.1.81
   Isopentenyldiphosphate + Geranylgeranyl diphosphate <=> PPi + pendp  (cytosol)
   Genes: (PSHAa2657) or (PSHAa2365)

Subsystem: ophiobolin F biosynthesis